Text mining of the figure suggests these Homo sapiens genes: CAST, PNPT1, SAMHD1, OAS3, IFNB1, IFNA2, OAS2, IFITM2, IFITM1
Text mining of the figure suggests these Mus musculus genes: Cast, Pnpt1, Samhd1, Oas3, Ifnb1, Ifna2, Oas2, Ifnab, Ifitm2, Ifitm1, am

Caption: Hallmark genes of the antiviral response are shown in their cellular context with their fold-change regulation in the different biological systems. Details on the interaction between nodes are derived from Qiagen Ingenuity Pathway Analysis and are given in Table . Parts of this Figure were made with Biorender.
Paper: Transcriptomic comparison of primary human lung cells with lung tissue samples and the human A549 lung cell line highlights cell type specific responses during infections with influenza A virus. Wilhelm Bertrams, et al. Sci Rep. 2022;12:20608. PMC9709075, F6
Pathway figure: Transcriptomic comparison of primary human lung cells with lung tissue samples and the human A549 lung cell line highlights cell type specific responses during infections with influenza A virus
